2'-benzoyloxycinnamaldehyde
Mus musculus, Comparative Toxicogenomics Database, MeSH C484327

Interactions in context:
- 2'-benzoyloxycinnamaldehyde inhibits the reaction [lipopolysaccharide, Escherichia coli O111 B4 results in increased expression of IL1B mRNA] (PMID 20933287)
- 2'-benzoyloxycinnamaldehyde inhibits the reaction [lipopolysaccharide, Escherichia coli O111 B4 results in increased phosphorylation of MAPK1 protein] (PMID 20933287)
- 2'-benzoyloxycinnamaldehyde inhibits the reaction [lipopolysaccharide, Escherichia coli O111 B4 results in increased phosphorylation of MAPK3 protein] (PMID 20933287)
- 2'-benzoyloxycinnamaldehyde inhibits the reaction [lipopolysaccharide, Escherichia coli O111 B4 results in increased phosphorylation of MAPK8 protein] (PMID 20933287)
- 2'-benzoyloxycinnamaldehyde inhibits the reaction [lipopolysaccharide, Escherichia coli O111 B4 results in increased expression of NOS2 mRNA] (PMID 20933287)
- 2'-benzoyloxycinnamaldehyde inhibits the reaction [lipopolysaccharide, Escherichia coli O111 B4 results in increased expression of TNF mRNA] (PMID 20933287)
- 2'-benzoyloxycinnamaldehyde inhibits the reaction [lipopolysaccharide, Escherichia coli O111 B4 results in increased secretion of TNF protein] (PMID 20933287)
